Pathway figure: Bioenergetic trade-offs can reveal the path to superior microbial CO2 fixation pathways
Paper: Bioenergetic trade-offs can reveal the path to superior microbial CO2 fixation pathways. Ahmed Taha, et al. mSystems. 2025 Feb;10(2). PMC11834467, F7
Automatic matches of the figure's words to Homo sapiens gene names (unchecked): RTCA, MPEG1, ATP8A2, DECR1, PAEP, PREP, PTPN22, APRT, MFAP1, WDTC1, BRCA2, FANCD2, PSEN1, IFIT1, PSMC1, CDKL2, CCDC91, H3P45, SIRPA, FDX1, CXCL8

Caption: Overview of the prokaryotic carbon fixation pathways analyzed
